PUS1
Organism: Homo sapiens
Identifier: Q9Y606
Protein name: Pseudouridylate synthase 1 homolog

Regulation collected from pathway and interaction resources:
1. AR (Androgen receptor) regulates transcription of PUS1 [HTRIdb; PMID 20610535]

Intercellular roles and location: intracellular